Pathway figure: Kinamycin biosynthetic pathway. The proposed pathway includes the shunt metabolite stealthin C and the role of Alp2F in the formation of the diazo group, based on the model proposed in [26]
Paper: Role of a FAD-dependent monooxygenase in diazo group functionalization of kinamycin in Streptomyces ambofaciens. Cláudia M. Vicente, et al. Microbiology (Reading). 2025;171(6). PMC12181624, F6
